Pathway figure: Genomic mechanisms of immune evasion in colorectal cancer: from discovery to clinical practice
Paper: Genomic mechanisms of immune evasion in colorectal cancer: from discovery to clinical practice. Catherine S. Grasso, et al. Oncotarget. 2018 Sep 18;9(73):33743-33744. PMC6173469, F1
Text mining of the figure suggests these Homo sapiens genes: B2M, APC, CTNNB1

Caption: MSI-High CRCs, that are under immune pressure, positively select mutations in APM genes, including transcriptional regulators of this pathway and B2m. Bottom panel: CRCs exclude an effective immune infiltrate through genetically and epigenetically activating WNT-signaling.
